Ebolavirus matrix protein VP40
KEGG ortholog K27063
Symbol: VP40

Pathways
- Virion - Ebolavirus, Lyssavirus and Morbillivirus (map03265)

Functional classification
- KEGG Orthology (KO) > Brite Hierarchies > Viral protein families > Viral proteins
- Viral proteins > -ssRNA viruses > Ebolavirus

References
- Bukreyev AA et al. The VP35 and VP40 proteins of filoviruses. Homology between Marburg and Ebola viruses. FEBS Lett 322:41-6 (1993) PMID:8482365
- Johnson RF et al. Effect of Ebola virus proteins GP, NP and VP35 on VP40 VLP morphology. Virol J 3:31 (2006) doi:10.1186/1743-422X-3-31
